microRNA: hsa-miR-7515
Species: Homo sapiens
Database: miRTarBase
Content: experimentally tested microRNA to target interactions; genes are those of the organism named

Repressed targets with strong evidence (1):
- MET (MET proto-oncogene, receptor tyrosine kinase): Luciferase reporter assay, qRT-PCR, Western blot; PMID 23087254

Weak evidence from HITS-CLIP, PMID 23313552 (4):
- NR4A3 (nuclear receptor subfamily 4 group A member 3)
- MEAF6 (MYST/Esa1 associated factor 6)
- MIER3 (MIER family member 3)
- PRKAR1A (protein kinase cAMP-dependent type I regulatory subunit alpha)

Weak evidence from HITS-CLIP, PMID 23824327 (3):
AK2, CA8, MT1A

Weak evidence from HITS-CLIP, PMID 27418678 (2):
- ADGRF2P (adhesion G protein-coupled receptor F2, pseudogene)
- GRIN2A (glutamate ionotropic receptor NMDA type subunit 2A)

Weak evidence from PAR-CLIP, PMID 20371350 (8):
AKR1B10, ANKRD36, CPE, FRMPD4, LCE1B, MARVELD1, SCAMP4, SMCR8

Weak evidence from PAR-CLIP, PMID 21572407 (5):
- SLC25A44 (solute carrier family 25 member 44)
- PRR3 (proline rich 3)
- DCAF5 (DDB1 and CUL4 associated factor 5)
- KLHL15 (kelch like family member 15)
- SKI (SKI proto-oncogene)

Weak evidence from PAR-CLIP, PMID 22012620 (4):
CASP16P, CLDN11, KMT2B, TMEM119

Weak evidence from PAR-CLIP, PMID 22100165 (3):
- MSH6 (mutS homolog 6)
- ONECUT1 (one cut homeobox 1)
- ZFP3 (ZFP3 zinc finger protein)

Weak evidence from PAR-CLIP, PMID 23446348 (8):
GTF2F1 H2AX KCTD12 MAP7D1 NONO POM121C TOR1AIP2 ZNF354B

Weak evidence from PAR-CLIP, PMID 23592263 (73):
HOXB8, REPIN1, APH1A, GIGYF1, SP2, NAT9, ARL10, ARRB2, SET, DNAJC8, SLC26A9, ZFP91, ST7L, CACNB1, ANKRD45, USP36, MYL9, TAF12, PDIA6, NOL10, ID3, NXPH3, ALPK3, SLC7A5, LCLAT1,
GPR35, DAB2, MARK2, SEMA4G, BTG2, RTL8A, SCAMP5, GLUD1, EIF5AL1, FSTL4, CES2, SNX19, HCN2, TOB2, CNNM4, ICOSLG, RANBP10, GLG1, TPM2, IDH3A, GLO1, PABPC1L2B, SLC2A14, KLF13, RAPGEF1,
PABPC1L2A, DUSP9, SAMD10, EPB41L4B, CYP4A22, ZC3HAV1L, CRTC2, COX15, C20orf96, SDC4, TPI1, PIGP, URM1, RNF121, MDM4, C19orf47, VPS37C, ICMT, PACSIN1, CYP4A11, TSEN54, ALKBH5, KDM5C

Weak evidence from PAR-CLIP, PMID 24398324 (5):
LONRF3, MAT2A, NCOA2, NRBP1, RBPJL

Weak evidence from PAR-CLIP, PMID 26701625 (32):
- ADGRE5 (adhesion G protein-coupled receptor E5)
- ANKRD52 (ankyrin repeat domain 52)
- CAPZB (capping actin protein of muscle Z-line subunit beta)
- CNOT12 (CCR4-NOT transcription complex subunit 12)
- CTXN1 (cortexin 1)
- ELFN2 (extracellular leucine rich repeat and fibronectin type III domain containing 2)
- FBRS (fibrosin)
- FKBP4 (FKBP prolyl isomerase 4)
- FOXJ2 (forkhead box J2)
- GABRQ (gamma-aminobutyric acid type A receptor subunit theta)
- ING4 (inhibitor of growth family member 4)
- KCNC4 (potassium voltage-gated channel subfamily C member 4)
- MIDN (midnolin)
- MLEC (malectin)
- MPLKIP (M-phase specific PLK1 interacting protein)
- NIBAN2 (niban apoptosis regulator 2)
- PFN1 (profilin 1)
- PPP2R2A (protein phosphatase 2 regulatory subunit Balpha)
- PRRC2B (proline rich coiled-coil 2B)
- PTPA (protein phosphatase 2 phosphatase activator)
- RCOR1 (REST corepressor 1)
- REEP4 (receptor accessory protein 4)
- RELA (RELA proto-oncogene, NF-kB subunit)
- RPAP1 (RNA polymerase II associated protein 1)
- SMYD5 (SMYD family member 5)
- SOCS7 (suppressor of cytokine signaling 7)
- SRF (serum response factor)
- STX1A (syntaxin 1A)
- TAGLN2 (transgelin 2)
- USP12 (ubiquitin specific peptidase 12)
- WBP2 (WW domain binding protein 2)
- ZBTB20 (zinc finger and BTB domain containing 20)

Weak evidence from PAR-CLIP, PMID 27292025 (5):
- DRG1 (developmentally regulated GTP binding protein 1)
- DUSP8 (dual specificity phosphatase 8)
- MCFD2 (multiple coagulation factor deficiency 2, ER cargo receptor complex subunit)
- PRRT2 (proline rich transmembrane protein 2)
- WNT8B (Wnt family member 8B)
